Organism: Shewanella frigidimarina (strain NCIMB 400)

Sub-pathway: acetyl-CoA from acetate
Step 1 of 2: Acetate kinase, gene ackA (Sfri_2476), UniProt Q080J4, EC 2.7.2.1
  acetate + ATP = acetyl phosphate + ADP [RHEA:11352]
  Cofactors: Mg(2+), Mn(2+)
  Location: Cytoplasm
  Function: Catalyzes the formation of acetyl phosphate from acetate and ATP. Can also catalyze the reverse reaction.
  Evidence for the pathway: by sequence model

Pathway: acetyl-CoA biosynthesis (metabolic intermediate biosynthesis) in Shewanella frigidimarina (strain NCIMB 400).
